MNXR181046: alcohol dehydrogenase [NAD(P)+]

Reaction: NADH + (2E)-geranial = (-)-menthol + NAD(+)
Not balanced or not checked.
Compounds:
- NADH (MNXM10; chebi:57945), C21H27N7O14P2, charge -2, SMILES NC(=O)C1=CN([C@@H]2O[C@H](COP(=O)([O-])OP(=O)([O-])OC[C@H]3O[C@@H](N4C=NC5=C4N=CN=C5N)[C@H](O)[C@@H]3O)[C@@H](O)[C@H]2O)C=CC1
- (2E)-geranial (MNXM1368412; chebi:16980), C10H16O, charge 0, SMILES CC(C)=CCC/C(C)=C/C=O
- (-)-menthol (MNXM1346; chebi:15409), C10H20O, charge 0, SMILES CC(C)[C@@H]1CC[C@@H](C)C[C@H]1O
- NAD(+) (MNXM8; chebi:57540), C21H26N7O14P2, charge -1, SMILES NC(=O)C1=CC=C[N+]([C@@H]2O[C@H](COP(=O)([O-])OP(=O)([O-])OC[C@H]3O[C@@H](N4C=NC5=C4N=CN=C5N)[C@H](O)[C@@H]3O)[C@@H](O)[C@H]2O)=C1
EC numbers: 1.1.1.71 (alcohol dehydrogenase [NAD(P)(+)])

The same reaction in each source database:
- ModelSEED rxn35708 (alcohol dehydrogenase [NAD(P)+]; ALCOHOL-DEHYDROGENASE-NADP+-RXN.c.metaexp.--MENTHOL_GERANIAL_NAD_NADH; alcohol dehydrogenase [NAD(P)]; alcohol:NAD(P)+ oxidoreductase; aldehyde reductase (NADPH/NADH); retinal reductase): NAD + L-Menthol = NADH + 3 H+ + Geranial
